# Slc27a2, solute carrier family 27 (fatty acid transporter), member 2 (Rattus norvegicus)

Lipid-related gene in the LIPID MAPS Proteome Database (LMP012729). Gene ID 65192. UniProt P97524.

Alternate names: very long-chain acyl-CoA synthetase; VLCS; VLACS; FATP-2; THCA-CoA ligase; fatty acid transport protein 2; long-chain-fatty-acid--CoA ligase; solute carrier family 27 member 2; very long-chain-fatty-acid-CoA ligase; fatty-acid-coenzyme A ligase, very long-chain 1; solute carrier family 27 (fatty acid transporter), member 32;
Map Location: 3q36
EC Number: 6.2.1.-
Summary: has very long-chain acyl-CoA synthetase activity; may play a role in fatty acid metabolism [RGD, Feb 2006]
Catalytic Activity: ATP + a long-chain fatty acid + CoA = AMP + diphosphate + an acyl-CoA.
Catalytic Activity: ATP + a very-long-chain carboxylic acid + CoA = AMP + diphosphate + an acyl-CoA.
Function: Acyl-CoA synthetase probably involved in bile acid metabolism. Proposed to activate C27 precurors of bile acids to their CoA thioesters derivatives before side chain cleavage via peroxisomal beta-oxidation occurs. In vitro, activates 3-alpha,7- alpha,12-alpha-trihydroxy-5-beta-cholestanate (THCA), the C27 precursor of cholic acid deriving from the de novo synthesis from cholesterol. Does not utilize C24 bile acids as substrates. In vitro, also activates long- and branched-chain fatty acids and may have additional roles in fatty acid metabolism. May be involved in translocation of long-chain fatty acids (LFCA) across membranes (By similarity)
Similarity: Belongs to the ATP-dependent AMP-binding enzyme family
Subcellular Location: Endoplasmic reticulum membrane ; Multi-pass membrane protein . Peroxisome membrane ; Multi-pass membrane protein . Note=Peripheral membrane associated with the lumenal side of peroxisomes.
KEGG pathways: Peroxisome; PPAR signaling pathway
GO function: ATP binding (IEA); long-chain fatty acid-CoA ligase activity (IMP); very long-chain fatty acid-CoA ligase activity (ISS)
GO process: long-chain fatty acid metabolic process (IMP)
GO component: endoplasmic reticulum lumen (ISS); integral component of peroxisomal membrane (IDA); intracellular membrane-bounded organelle (IDA); peroxisomal membrane (IDA); peroxisome (IDA)
Domains: AMP-binding enzyme C-terminal domain; AMP-binding, conserved site; AMP-dependent synthetase/ligase